RPS3: innate immunity interactions
Curated in InnateDB. Organism: Homo sapiens.

- E2F1 interacts with RPS3 (physical association; RPS3 dna). chromatin immunoprecipitation array, epithelial cell, cervical cancer cell line, PMID 24852203
- EED interacts with RPS3 (physical association). anti bait coimmunoprecipitation, epithelial cell, prostate gland, PMID 24457600; affinity chromatography technology, PMID 24457600
- IKBKB interacts with RPS3 (physical association). anti tag coimmunoprecipitation, epithelial cell, embryonic kidney cell line, PMID 21399639; anti bait coimmunoprecipitation, T cell, T-lymphocyte cell line, PMID 21399639
- IL2 interacts with RPS3 (physical association). chromatin immunoprecipitation assays, T cell, T-cell lymphoma cell, PMID 18045535
- IL8 interacts with RPS3 (physical association). chromatin immunoprecipitation assays, T cell, T-cell lymphoma cell, PMID 18045535; chromatin immunoprecipitation assay, T cell, T-lymphocyte cell line, PMID 21399639
- IL8 interacts with RPS3 (physical association; IL8 dna). chromatin immunoprecipitation assays, T cell, T-cell lymphoma cell, PMID 18045535; chromatin immunoprecipitation assay, T cell, T-lymphocyte cell line, PMID 21399639
- NFKBIA interacts with RPS3 (physical association). chromatin immunoprecipitation assays, T cell, T-cell lymphoma cell, PMID 18045535; chromatin immunoprecipitation assay, T cell, T-lymphocyte cell line, PMID 21399639
- NFKBIA interacts with RPS3 (physical association). coimmunoprecipitation, T cell, T-cell lymphoma cell, PMID 18045535; anti bait coimmunoprecipitation, T cell, T-lymphocyte cell line, PMID 21399639; affinity chromatography technology, PMID 18045535; anti tag coimmunoprecipitation, PMID 24457201
- NFKBIA interacts with RPS3 (physical association; NFKBIA dna). chromatin immunoprecipitation assays, T cell, T-cell lymphoma cell, PMID 18045535; chromatin immunoprecipitation assay, T cell, T-lymphocyte cell line, PMID 21399639
- PHF8 interacts with RPS3 (physical association; RPS3 dna). chromatin immunoprecipitation array, epithelial cell, cervical cancer cell line, PMID 24852203
- Phosphorylation of RPS3 by IKBKB (phosphorylation reaction; IKBKB as enzyme, RPS3 as enzyme target). protein kinase assay, PMID 21399639
- RELA interacts with RPS3 (physical association). coimmunoprecipitation, T cell, T-cell lymphoma cell, PMID 18045535; affinity chromatography technology, PMID 18045535; anti bait coimmunoprecipitation, PMID 18045535; affinity chromatography technology, PMID 23188828
- REST interacts with RPS3 (physical association; RPS3 dna). chromatin immunoprecipitation array, epithelial cell, cervical cancer cell line, PMID 24852203
- RPS3 interacts with NFKB1 (physical association). coimmunoprecipitation, T cell, T-lymphocyte cell line, PMID 18045535; affinity chromatography technology, PMID 18045535; anti bait coimmunoprecipitation, PMID 18045535; affinity chromatography technology, PMID 23188828
- RPS3 interacts with YWHAE (physical association). anti tag coimmunoprecipitation, epithelial cell, embryonic kidney cell line, PMID 20462248; affinity chromatography technology, PMID 20462248